Text mining of the figure suggests these Homo sapiens genes: G6PD, ME1, ME3, SLC25A1, IDH2, IDH1, SLC25A11, NNT

Caption: Metabolic sources of NADP(H) and the cytosolic/mitochondrial NADPH shuttle. In the cytosol, NADPH is primarily produced by G6PD and 6PGD in the pentose phosphate pathway. ME1 also contributes to cytosolic NADPH production. Mitochondrial NADPH is generated by NADP+-dependent IDH2, GLUD, NNT, and ME3. The cytosolic and mitochondrial NADPH is exchanged through the isocitrate-α-KG shuttle, where cytosolic IDH1 and mitochondrial IDH2 catalyze the interconversion of isocitrate and α-KG in conjunction with the interconversion of NADP+ and NADPH. The citrate carrier protein (encoded by SLC25A1 gene) and the α-KG/malate antiporter (encoded by SLC25A11 gene) mediate the transport of isocitrate and α-KG between cytosol and mitochondria, respectively. 6PG, 6-phosphogluconate; 6PGD, 6-phosphogluconate dehydrogenase; G6P, glucose-6-phosphate; G6PD, glucose-6-phosphate dehydrogenase; NNT, nicotinamide nucleotide transhydrogenase; R5P, ribose-5-phosphate; SCL25A1, solute carrier family 25 member 1.
Paper: NAD(H) and NADP(H) Redox Couples and Cellular Energy Metabolism. Wusheng Xiao, et al. Antioxid Redox Signal. 2018 Jan 20;28(3):251-272. PMC5737637, F6
Pathway figure: NAD(H) and NADP(H) Redox Couples and Cellular Energy Metabolism
